# VRTN
Organism: Homo sapiens
Identifier: Q9H8Y1
Protein name: Vertnin

Regulation collected from pathway and interaction resources:
1. Binding partners, no direction known: C9orf72 [HuRI, IntAct; PMID 32296183]

Intercellular roles and location: intracellular